FUN26 (SGD:S000000020)
Organism: Saccharomyces cerevisiae S288C
Type: Gene Ontology causal activity model

Annotated activities:
- FUN26 acts in nucleobase transport (input hypoxanthine) [direct assay: PMID 25035431]
- FUN26 acts in nucleobase transport (input adenine) [direct assay: PMID 25035431]
- FUN26 acts in nucleobase transport (input inosine) [direct assay: PMID 25035431]
- FUN26 acts in nucleobase transport (input uracil) [direct assay: PMID 25035431]
- FUN26 acts in nucleobase transport (input guanosine) [direct assay: PMID 25035431]
- FUN26 acts in nucleobase transport (input cytosine) [direct assay: PMID 25035431]
- FUN26 acts in nicotinamide riboside transport [mutant phenotype: PMID 21349851]
- FUN26 acts in transmembrane transport [direct assay: PMID 10827169]
- FUN26 acts in nucleoside transport [direct assay: PMID 10827169]
- FUN26 acts in nucleoside transport (input uridine) [direct assay: PMID 25035431]
- FUN26 acts in nucleobase transport (input thymidine) [direct assay: PMID 25035431]
- FUN26 acts in nucleoside transport (input cytidine) [direct assay: PMID 25035431]
- FUN26 has nicotinamide riboside transmembrane transporter activity [mutant phenotype: PMID 21349851]
- FUN26 has nucleobase transmembrane transporter activity; input hypoxanthine [direct assay: PMID 25035431]
- FUN26 has nucleobase transmembrane transporter activity; input adenine [direct assay: PMID 25035431]
- FUN26 has nucleobase transmembrane transporter activity; input guanosine [direct assay: PMID 25035431]
- FUN26 has nucleobase transmembrane transporter activity; input uracil [direct assay: PMID 25035431]
- FUN26 has nucleobase transmembrane transporter activity; input inosine [direct assay: PMID 25035431]
- FUN26 has nucleobase transmembrane transporter activity; input cytosine [direct assay: PMID 25035431]
- FUN26 has nucleobase transmembrane transporter activity; input thymidine [direct assay: PMID 25035431]
- FUN26 has nucleoside transmembrane transporter activity [direct assay: PMID 10827169]
- FUN26 has nucleoside transmembrane transporter activity; input uridine [direct assay: PMID 25035431]
- FUN26 has nucleoside transmembrane transporter activity; input cytidine [direct assay: PMID 25035431]
Other statements:
- FUN26 (located in fungal-type vacuole membrane) [direct assay: PMID 21349851]